Isl1 conditional mutants are deficient in Foxo signaling
Foxo1 is a downstream effector of Isl1 in direct pathway striatal projection neuron development within the embryonic mouse telencephalon. R.R. Waclaw, et al. Mol Cell Neurosci. ;80:44-51. PMC5393948, F6

Isl1 conditional mutants are deficient in Foxo signaling. Isl1 conditional mutants show reduced expression of Foxo6 at E15 (compare B to A) and E18 (compare D to C). Foxo3 is also reduced in the Isl1 conditional mutant striatum at E18.5 (compare F to E). The Foxo1/Foxo3 target gene Bach2 is expressed in the developing striatum at E13 (I), E15 (G), and E18.5 (K). Double labeling with in situ for Bach2 and IHC for tdTomato show that Bach2 expression is observed in Isl1 fate-map (Isl1cre/+; RosaCAG−tdTomato/+) tdTomato+ neurons at E15.5 (red arrows in J). Isl1 conditional mutants show reduced Bach2 expression in the striatum at E15.5 (compare H to G). Bach2 is modestly reduced in the E15.5 Foxo1 cKO striatum (M) as compared to control (L). Note that the level of expression in the Foxo1 cKO striatum (M) appears higher than that observed in the Isl1 cKO striatum (H).

Automatic matches of the figure's words to Homo sapiens gene names (unchecked): ISL1, FOXO6, FOXO3, BACH2, FOXO1
